RIT1: innate immunity interactions
Curated in InnateDB. Organism: Homo sapiens.

MLLT4 physically interacts with RIT1 (physical interaction). two hybrid, PMID 10545207
RALGDS physically interacts with RIT1 (physical interaction). two hybrid, PMID 10545207
RLF physically interacts with RIT1 (physical interaction). two hybrid, PMID 10545207; gst pull down, PMID 10545207; pull down, PMID 10545207